ALG3 (Homo sapiens): relations recorded in HumanCyc
The pairs below are inferred automatically from reactions and complexes. Any citations are for those, not for the pair itself.

ALG3 catalyses a step that follows the step catalysed by ALG11; DPM1 [PMID 10835346]; DPM2 [PMID 10835346]; DPM3 [PMID 10835346].
ALG3 catalyses a step that precedes the step catalysed by ALG5; ALG9 [PMID 12030331, 12200473, 15148656, 15840742, 15945070, 16859551]; DPAGT1; DPM1 [PMID 10835346]; DPM2 [PMID 10835346]; DPM3 [PMID 10835346].
ALG3 controls consumption of dolichyl D-mannosyl phosphate.
ALG3 controls production of dolichyl phosphate.